Ortholog: hydrogenase-4 component C
KEGG ortholog K12138
Symbol: hyfC
EC: 1.-.-.-

[Functional classification]
- KEGG Orthology (KO) > Not Included in Pathway or Brite > Unclassified: metabolism > Enzymes with EC numbers

[Genes in model organisms]
- Escherichia coli K-12 MG1655: hyfC

[Cross-references]
- COG: COG0650
- TC: 3.D.1.9.1

[References]
- Andrews SC et al. A 12-cistron Escherichia coli operon (hyf) encoding a putative proton-translocating formate hydrogenlyase system. Microbiology 143 ( Pt 11):3633-47 (1997) PMID:9387241
